cyp26a1 (ZFIN:ZDB-GENE-990415-44)
GO-CAM causal activity model. Organism: Danio rerio.

Annotated activities:
- cyp26a1 acts causally upstream of or within retinoic acid metabolic process [direct assay: PMID 16455818]
- cyp26a1 acts causally upstream of or within forebrain anterior/posterior pattern specification [genetic interaction: PMID 17998248]
- cyp26a1 acts causally upstream of or within retinoic acid catabolic process [mutant phenotype: PMID 19416885]
- cyp26a1 acts causally upstream of or within cellular response to vitamin A [direct assay: PMID 17253779]
- cyp26a1 acts causally upstream of or within midbrain-hindbrain boundary development [genetic interaction: PMID 23990796]
- cyp26a1 acts causally upstream of or within atrial cardiac muscle cell development [genetic interaction: PMID 24667328]
- cyp26a1 acts causally upstream of or within pancreas development [genetic interaction: PMID 19416885]
- cyp26a1 acts causally upstream of or within blood vessel development [mutant phenotype: PMID 15680360]
- cyp26a1 acts causally upstream of or within retinal metabolic process [mutant phenotype: PMID 17164423]
- cyp26a1 acts causally upstream of or within hindbrain development [mutant phenotype: PMID 15680360]
- cyp26a1 acts causally upstream of or within anterior/posterior pattern specification involved in pronephros development [mutant phenotype: PMID 27406002]
- cyp26a1 acts causally upstream of or within outflow tract morphogenesis [genetic interaction: PMID 27893754]
- cyp26a1 acts causally upstream of or within brain morphogenesis [mutant phenotype: PMID 17998248]
- cyp26a1 acts causally upstream of or within retinoic acid receptor signaling pathway (part of somitogenesis) [mutant phenotype: PMID 23975936]
- cyp26a1 acts causally upstream of or within somitogenesis [mutant phenotype: PMID 17098223]
- cyp26a1 acts causally upstream of or within heart development [genetic interaction: PMID 23990796]
- cyp26a1 acts causally upstream of or within mesodermal-endodermal cell signaling [mutant phenotype: PMID 19416885]
- cyp26a1 acts causally upstream of or within rhombomere 4 morphogenesis [genetic interaction: PMID 17164423]
- cyp26a1 acts causally upstream of or within vasculature development [genetic interaction: PMID 24667328]
- cyp26a1 has retinoic acid 4-hydroxylase activity [direct assay: PMID 8939936]